Decreased, 3-hydroxyacyl-CoA dehydrogenase type-2 activity leads to Decrease, Fatty acid beta-oxidation
Key event relationship 9, AOP-Wiki
Upstream event: Decreased, 3-hydroxyacyl-CoA dehydrogenase type-2 activity
Downstream event: Decrease, Fatty acid beta-oxidation

Part of:
- Peroxisomal Fatty Acid Beta-Oxidation Inhibition Leading to Steatosis (AOP 36)

Empirical evidence:
- People with the G1528C mutation in HSD17B10 gene exhibit hepatomegaly and steatosis [1].
- Post mortem analyses of livers from children who died prior to 1 year of age demonstrated a link between steatosis \and 3-hydroxyacyl-CoA dehydrogenase activity [2].

References:
- ↑ Tyni T1, Rapola J, Paetau A, Palotie A, Pihko H. 1997. Pathology of long-chain 3-hydroxyacyl-CoA dehydrogenase deficiency caused by the G1528C mutation. Pediatr Pathol Lab Med 17(3):427-47.
- ↑ Boles RG1, Buck EA, Blitzer MG, Platt MS, Cowan TM, Martin SK, Yoon H, Madsen JA, Reyes-Mugica M, Rinaldo P. 1998. Retrospective biochemical screening of fatty acid oxidation disorders in postmortem livers of 418 cases of sudden death in the first year of life. J Pediatr 132(6):924-33.